Ribosomal protein S6 kinase alpha-5 (gene RPS6KA5, UniProt O75582, HMDBP01491, locus 14q31-q32.1); also called 90 kDa ribosomal protein S6 kinase 5, Nuclear mitogen- and stress-activated protein kinase 1, RSK-like protein kinase, RSKL, S6K-alpha-5

Organism: Homo sapiens
EC: 2.7.11.1
Location: Nucleus; Cytoplasm
General function: Involved in protein serine/threonine kinase activity
Specific function: Serine/threonine kinase required for the mitogen or stress-induced phosphorylation of the transcription factors CREB (cAMP response element-binding protein) and ATF1 (activating transcription factor-1). Essential role in the control of RELA transcriptional activity in response to TNF. Directly represses transcription via phosphorylation of 'Ser-1' of histone H2A. Phosphorylates 'Ser-10' of histone H3 in response to mitogenics, stress stimuli and epidemal growth-factor (EGF), which results in the transcriptional activation of several immediate early genes, including proto-oncogenes c-fos/FOS and c-jun/JUN. May also phosphorylate 'Ser-28' of histone H3. Mediates the mitogen- and stress-induced phosphorylation of high mobility group protein 14 (HMG-14)
Domains: Pkinase (PF00069), Pkinase_C (PF00433)

Associated metabolites
Cyclic AMP; Magnesium; Adenosine triphosphate; ADP; Epidermal growth factor

Gene Ontology
Function: protein serine/threonine kinase activity; protein kinase activity; catalytic activity; binding; metal ion binding; cation binding; transferase activity; ion binding; transferase activity, transferring phosphorus-containing groups; kinase activity; nucleoside binding; purine nucleoside binding; adenyl nucleotide binding; adenyl ribonucleotide binding; atp binding; magnesium ion binding
Process: protein amino acid phosphorylation; intracellular protein kinase cascade; signal transmission; signaling process; phosphorylation; signal transmission via phosphorylation event; cellular metabolic process; metabolic process; phosphorus metabolic process; phosphate metabolic process

References
PMID 15489334, PMID 19690332, PMID 17344846, PMID 9687510, PMID 12773393, PMID 9873047, PMID 10702687, PMID 11909979, PMID 12628924, PMID 15010469, PMID 15568999